Simplified model of the potential contributions of selective sensors and cell types to IFN production during viral infections
Harnessing Mechanistic Knowledge on Beneficial Versus Deleterious IFN-I Effects to Design Innovative Immunotherapies Targeting Cytokine Activity to Specific Cell Types. Elena Tomasello, et al. Front Immunol. 2014;5:526. PMC4214202, F1

A simplified model of the potential contributions of selective sensors and cell types to IFN production during viral infections. Different innate immune recognition receptors are involved in sensing various types of viral nucleic acids in distinct categories of cells during viral infections, which may promote different types of anti-viral defenses. For each selected sensor shown, the types of viral nucleic acids recognized and the downstream signaling cascade induced are represented in a simplified, schematic manner. The potential specific role of each cell type in anti-viral defenses is also indicated at the bottom of each panel. (A) Potentially all types of infected cells can detect endogenous viral replication through cytosolic sensors triggering their local production of IFN-β/λ to control viral replication in an autocrine and paracrine fashion in infected tissues. (B) Uninfected XCR1+ DCs selectively produce high levels of IFN-λ and IFN-β upon engulfment of materials containing dsRNA and the consecutive triggering of TLR3 in endosomes. The receptor of IFN-λ is mostly expressed by epithelial cells. Hence, XCR1+ DCs might be involved in inducing local IFN responses in virally infected epithelial tissues. Since XCR1+ DCs are especially efficient at producing IFN-III upon HCV stimulation, they might contribute to local or systemic IFN production during infection with this virus, to promote IFN-λ-mediated protection of hepatocytes. Uninfected XCR1+ DCs and other uninfected cells may produce some IFN-β upon engulfment of materials containing ssRNA and the consecutive triggering of TLR8 in endosomes. The contribution of this pathway to anti-viral defense is not well understood yet, in part because mouse TLR8 is deficient for this function. (C) Uninfected pDCs selectively produce high levels of all subsets of IFNs upon engulfment of materials containing ssRNA or CpG DNA and the consecutive triggering of TLR7/9 in endosomes. However, pDCs seem to be activated for this function only in lymphoid tissues. Hence, pDC might contribute to systemic IFN production during blood-borne viral infections or as a failsafe mechanism activated upon abnormal widespread dissemination of a viral infection once it has escaped local confinement at its portal of entry. CM, cell membrane; NM, nuclear membrane.

Possible Homo sapiens genes, matched automatically to the figure's text: XCR1, PDC, CGAS, TLR3, TLR8, TLR7, TLR9, TRAF3, TANK, MYD88, IRAK4, TRAF6, TBK1, IRAK1, IRF3, IRF7, SAMD9L
